Itgal (MGI:MGI:96606)
Organism: Mus musculus
Type: Gene Ontology causal activity model

Annotated activities:
- Itgal acts causally upstream of or within positive regulation of calcium-mediated signaling [direct assay: PMID 8117278]
- Itgal acts causally upstream of or within activated T cell proliferation [mutant phenotype: PMID 15210787]
- Itgal acts causally upstream of or within positive regulation of cell-cell adhesion [mutant phenotype: PMID 1346270]
- Itgal acts causally upstream of or within leukocyte cell-cell adhesion [mutant phenotype: PMID 8562500]
- Itgal acts causally upstream of or within cell surface receptor signaling pathway (occurs in B cell) [direct assay: PMID 8117278]
- Itgal acts causally upstream of or within regulation of cell-cell adhesion [direct assay: PMID 8117278]
- Itgal acts causally upstream of or within positive regulation of T cell proliferation [mutant phenotype: PMID 1346270]
Other statements:
- Itgal (located in cell-cell junction) [direct assay: PMID 23793062]
- Itgal (located in external side of plasma membrane (part of monocyte)) [direct assay: PMID 8557754]
- Itgal (located in external side of plasma membrane (part of myeloid lineage restricted progenitor cell)) [direct assay: PMID 8043862]
- Itgal (located in immunological synapse (part of CD4-positive, alpha-beta T cell)) [direct assay: PMID 15064761]